Organism: Hamiltonella defensa subsp. Acyrthosiphon pisum (strain 5AT)

Sub-pathway: isopentenyl diphosphate from 1-deoxy-D-xylulose 5-phosphate
Step 3 of 6: 4-diphosphocytidyl-2-C-methyl-D-erythritol kinase, gene ispE (HDEF_2120), UniProt C4K7Z0, EC 2.7.1.148
  4-CDP-2-C-methyl-D-erythritol + ATP = 4-CDP-2-C-methyl-D-erythritol 2-phosphate + ADP + H(+) [RHEA:18437]
  Evidence for the pathway: by sequence model
Step 5 of 6: 4-hydroxy-3-methylbut-2-en-1-yl diphosphate synthase (flavodoxin), gene ispG (HDEF_0752), UniProt C4K4I8, EC 1.17.7.3
  (2E)-4-hydroxy-3-methylbut-2-enyl diphosphate + oxidized [flavodoxin] + H2O + 2 H(+) = 2-C-methyl-D-erythritol 2,4-cyclic diphosphate + reduced [flavodoxin] [RHEA:43604]
  Cofactors: [4Fe-4S] cluster
  Function: Converts 2C-methyl-D-erythritol 2,4-cyclodiphosphate (ME-2,4cPP) into 1-hydroxy-2-methyl-2-(E)-butenyl 4-diphosphate.
  Evidence for the pathway: by sequence model
Step 6 of 6: 4-hydroxy-3-methylbut-2-enyl diphosphate reductase, gene ispH (HDEF_0834), UniProt C4K4R2, EC 1.17.7.4
  isopentenyl diphosphate + 2 oxidized [2Fe-2S]-[ferredoxin] + H2O = (2E)-4-hydroxy-3-methylbut-2-enyl diphosphate + 2 reduced [2Fe-2S]-[ferredoxin] + 2 H(+) [RHEA:24488]
  dimethylallyl diphosphate + 2 oxidized [2Fe-2S]-[ferredoxin] + H2O = (2E)-4-hydroxy-3-methylbut-2-enyl diphosphate + 2 reduced [2Fe-2S]-[ferredoxin] + 2 H(+) [RHEA:24825]
  Cofactors: [4Fe-4S] cluster
  Function: Catalyzes the conversion of 1-hydroxy-2-methyl-2-(E)-butenyl 4-diphosphate (HMBPP) into a mixture of isopentenyl diphosphate (IPP) and dimethylallyl diphosphate (DMAPP). Acts in the terminal step of the DOXP/MEP pathway for isoprenoid precursor biosynthesis.
  Evidence for the pathway: by sequence model

Pathway: isopentenyl diphosphate biosynthesis via DXP pathway (isoprenoid biosynthesis) in Hamiltonella defensa subsp. Acyrthosiphon pisum (strain 5AT).
